Organism: Homo sapiens
Source: CellChatDB v2

Ligand -> receptor pairs (+ joins subunits):
- SELE -> CD44 (cell-cell contact)
- SELE -> GLG1 (cell-cell contact; PMID 11404363)

Ligand-side genes: SELE (E-selectin)
Receptor genes: CD44 (CD44 antigen); GLG1 (Golgi apparatus protein 1)

Signalling family: SELE signalling